MNXR202795: reaction in the MetaNetX namespace

Reaction: a fatty acid (MNXM1371144) + a 1-acyl-sn-glycerol (MNXM733606) = a 1,3-diacylglycerol (MNXM728235) + H2O (WATER)
Not balanced or not checked.

The same reaction in each source database:
- Rhea 78147: a 1,3-diacylglycerol + H2O = a 1-acyl-sn-glycerol + a fatty acid + H(+)
